Organism: Staphylococcus aureus (strain MRSA252)

Member: N-acetylmuramic acid 6-phosphate etherase, gene murQ (SAR0192), UniProt Q6GKB5, EC 4.2.1.126
  N-acetyl-D-muramate 6-phosphate + H2O = N-acetyl-D-glucosamine 6-phosphate + (R)-lactate [RHEA:26410]
  Function: Specifically catalyzes the cleavage of the D-lactyl ether substituent of MurNAc 6-phosphate, producing GlcNAc 6-phosphate and D-lactate.
  Evidence for the pathway: by sequence model

Pathway: N-acetylmuramate degradation (amino-sugar metabolism) in Staphylococcus aureus (strain MRSA252).
